Cd28 (MGI:MGI:88327)
Organism: Mus musculus
Type: Gene Ontology causal activity model

Annotated activities:
- Cd28 acts causally upstream of or within positive regulation of phosphatidylinositol 3-kinase/protein kinase B signal transduction [direct assay: PMID 23589618]
- Cd28 acts causally upstream of or within apoptotic signaling pathway [direct assay: PMID 10429671]
- Cd28 acts causally upstream of or within positive regulation of inflammatory response to antigenic stimulus [mutant phenotype: PMID 10791997]
- Cd28 acts causally upstream of or within positive regulation of transcription by RNA polymerase II (input Il2) [genetic interaction: PMID 16809611]
- Cd28 acts causally upstream of or within positive regulation of alpha-beta T cell proliferation [direct assay: PMID 14973438, PMID 9368605]
- Cd28 acts causally upstream of or within positive regulation of interleukin-2 production [mutant phenotype: PMID 7688139]
- Cd28 acts causally upstream of or within positive regulation of T cell proliferation [direct assay: PMID 12867038, PMID 15240667]
- Cd28 acts causally upstream of or within T cell costimulation [direct assay: PMID 8125140]
- Cd28 acts causally upstream of or within regulation of regulatory T cell differentiation [genetic interaction: PMID 21245484]
- Cd28 acts causally upstream of or within positive regulation of isotype switching to IgG isotypes [mutant phenotype: PMID 7688139]
- Cd28 acts causally upstream of or within T cell receptor signaling pathway [mutant phenotype: PMID 23793062]
- Cd28 acts causally upstream of or within negative thymic T cell selection [mutant phenotype: PMID 10429671]
- Cd28 has protein kinase binding; input Lck [physical interaction: PMID 21245484]
Other statements:
- Cd28 (located in external side of plasma membrane (part of CD4-positive, alpha-beta T cell)) [direct assay: PMID 8125140]
- Cd28 (located in external side of plasma membrane (part of T cell)) [direct assay: PMID 12874832]
- Cd28 (located in external side of plasma membrane) [sequence orthology: GO_REF:0000008]
- Cd28 (located in immunological synapse) [direct assay: PMID 23793062]
- Cd28 (located in plasma membrane) [sequence orthology: GO_REF:0000008]
- Cd28 (part of protein complex involved in cell adhesion) [sequence orthology: PMID 7544393]